NDUFS6: pathway-derived functional interactions
Reactome functional interaction network. Organism: Homo sapiens.

- NDUFS6 is acted on by [activation] COQ10A, COQ10B.
- NDUFS6 is acted on by [expression control] TFAP2A.
- NDUFS6 is functionally linked, without direction, to [same complex, shared input] ACAD9, COA1, ECSIT, MT-ND1, MT-ND2, MT-ND3, MT-ND4, MT-ND5, MT-ND6, NDUFA1, NDUFA10, NDUFA11, NDUFA12, NDUFA13, NDUFA2, NDUFA3, NDUFA5, NDUFA6, NDUFA7, NDUFA8, NDUFA9, NDUFAB1, NDUFAF1, NDUFAF2, NDUFAF3, NDUFAF4, NDUFAF5, NDUFAF6, NDUFAF7, NDUFB1, NDUFB10, NDUFB11, NDUFB2, NDUFB3, NDUFB4, NDUFB5, NDUFB6, NDUFB7, NDUFB8, NDUFB9, NDUFC1, NDUFC2, NDUFS1, NDUFS2, NDUFS3, NDUFS4, NDUFS5, NDUFS7, NDUFS8, NDUFV1, NDUFV2, NDUFV3, TIMMDC1, TMEM126B, TMEM186.